COPE (coatomer protein complex, subunit epsilon)
Signalling relations curated in SPIKE. Organism: Homo sapiens.

- Interacts with: ARF1 (IP) [PMID 16189514]; COPG2 (IP) [PMID 16189514]; COPA (IP) [PMID 16169070]; CASP4 (Y2H) [PMID 17145710]